TCA cycle variation V (plant)

Organisms with evidence: Arabidopsis thaliana, Brassica oleracea, Helianthus tuberosus, Solanum tuberosum, Zea mays
Source: PlantCyc 17.0

Identifier: PWYQT-4481
Pathway class: TCA cycle
Linked pathways: pyruvate -> glycolysis IV
References: PMID 4318476, 4337262, 20528775, 18223148, 7294802, 16659908, 20133948, 15134745, 2198251

Summary:
General Background The TCA pathway is a catabolic pathway of aerobic respiration. It generates energy and reducing power. Respiration is an ATP-generating process in which compounds act as electron donors through a chain of electron transfer to electron acceptors. Aerobic respiration uses oxygen as the final acceptor. Anaerobic respiration uses several organic compounds as acceptors such as fumarate, nitrate and hydrogen. During the chain of electron transfer, protons (H+) are transported outside the cytoplasmic membrane, generating a proton motive force (PMF). Upon passage of protons back into the cytoplasm, the PMF energy is captured as ATP, catalyzed by a multisubunit ATPase [PMID 15134745]. About This Pathway One of the main differences between the eukaryotic TCA cycles (including the one described in this pathway) and the prokaryotic TCA cycle is that the later contains an alternative route between malate and oxaloacetate, catalyzed by the enzyme malate:quinone oxidoreductase (EC 1.1.99.16). That enzyme is found in some bacteria, but is absence from most eukaryotes, in which the reaction is catalyzed only by the mitochondrial malate dehydrogenase (EC 1.1.1.37). Another difference concerns the enzyme isocitrate dehydrogenase. Prokaryotes possess only an isocitrate dehydrogenase (NADP-dependent) form, which supports both respiration via the TCA cycle and glutamate biosynthesis for anabolic reactions. Eukaryotes, on the other hand, have two types of the enzyme - NADP-dependent forms (EC 1.1.1.42) and NAD-dependent forms (EC 1.1.1.41). It has been shown that the NADP-dependent enzymes are involved primarily in glutamate biosynthesis, while the NAD-dependent enzymes are involved in respiration [PMID 2198251]. This pathway has an additional reaction which distinguishes it from the standard eukaryotic TCA cycle. In the other eukaryotic pathway, and also shown here, malate can cycle through the pathway first by being transformed into oxaloacetate and then citrate through the activities of malate dehydrogenase and citrate synthase. The acetyl-CoA that is used by citrate synthase is typically assumed to be derived from pyruvate that comes from glycolysis. However, in this pathway variant, the NAD-dependent malic enzymes provide an alternative source of pyruvate via oxidative decarboxylation of malate [PMID 18223148, 20528775, 7294802]. The malate is shown here as being derived from the TCA cycle, however, it can also enter the pathway from vacuolar malate reserves [PMID 18223148, 20528775]. Experiments in corn suggest that this alternative source of TCA intermediates may be especially important under conditions of high energy demand when pyruvate transport is limiting. Under these circumstances, malate can be rapidly transported into the mitochondria and can replenish pyruvate supplies [PMID 16659908]. In animal mitochondria, exogenous malate is not readily oxidized [PMID 7294802].

Reactions in order:
1. (S)-malate + NAD+ => pyruvate + CO2 + NADH (EC 1.1.1.38; 1.1.1.39-RXN)
   enzyme: malic enzyme (NAD) [Urochloa panicoides], gene not recorded; located in mitochondrion
   enzyme: NAD-dependent malate dehydrogenase (decarboxylating) [Arabidopsis thaliana], encoded by AT2G13560; located in mitochondrion; evidence: PMID 19807880, 18223148, 15028209, 20528775. Note: NAD-ME1 is an NAD-dependent malic enzyme (NAD-ME) that does not act on oxaloacetate, indicating that it belongs to EC 1.1.1.39. It is a member of the alpha family of NAD-MEs in plants. It appears to function as a homodimer or as a heterodimer with the beta-type NAD-ME2 (At4g00570) based on experiments done in vitro and in vivo. The three different dimeric complexes that can be made from these two protiens have distinct expression patterns, regulatory interactions, and kinetic mechanisms [PMID 20133948, 20528775]. Several lines of evidence, including direct experimentation indicate that NAD-ME1 is a mitochondrial protein [PMID 18223148, 14671022, 17137349] but there is at least one report of this enzyme being associated with the chloroplast. Expression of transcripts for this enzyme can be detected in all organs tested including leaves, stems, flowers, and roots. Notably, NAD-ME1 transcript and protein levels are higher during the night than during the day and metabolomic analysis of nad-me1.1 / nad-me2.1 double mutants indicate that this protein might play an important role in nocturnal metabolism. The apparent kcat for this complex was measured as 31.1s^-1. The kcat/Km values were 60.2 s^-1 mM^-1 (NAD+) and 10.3 s^-1 mM^-1 ((S)-malate). When (S)-malate is held at a fixed saturating level and the amount of NAD+ is varied, the activity of NAD-ME1 in the direction of malate decarboxylation showed a hyperbolic response. But, when NAD+ is held at a fixed saturating level and the amount of (S)-malate is varied, a sigmoidal behaviour was observed [PMID 20528775, 20133948]. The two different homodimeric enzymes appear to have different kinetic mechanisms. For NAD-ME1 the substrates bind randomly but have a favored kinetic route. In the case of NAD-ME2, the enzyme catalyzes the reaction via a sequential ordered mechanism. However, none of the complexes appear to catalyze the reductive carboxylation of pyruvate under physiological conditions.
   enzyme: NAD-dependent malate dehydrogenase (decarboxylating) [Arabidopsis thaliana], encoded by AT4G00570; evidence: PMID 19807880, 18223148, 15028209, 20528775. Note: NAD-ME2 is an NAD-dependent malic enzyme (NAD-ME) that does not act on oxaloacetate, indicating that it belongs to EC 1.1.1.39. It is a member of the beta family of NAD-MEs in plants. It appears to function as a homodimer or as a heterodimer with the alpha-type NAD-ME1 (At2g13560) based on experiments done in vitro and in vivo. The three different dimeric complexes that can be made from these two protiens have distinct expression patterns, regulatory interactions, and kinetic mechanisms [PMID 20133948, 20528775]. Several lines of evidence, including direct experimentation indicate that NAD-ME2 is a mitochondrial protein [PMID 18223148, 14671022, 17137349] but there is at least one report of this enzyme being associated with the chloroplast. Expression of transcripts for this enzyme can be detected in all organs tested including leaves, stems, flowers, and roots. Notably, NAD-ME2 transcript and protein levels are higher during the night than during the day and metabolomic analysis of nad-me1.1 / nad-me2.1 double mutants indicate that this protein might play an important role in nocturnal metabolism. The apparent kcat for this complex was measured as 44.1s^-1. The kcat/Km values were 88.2 s^-1 mM^-1 (NAD+) and 14.7 s^-1 mM^-1 ((S)-malate). The kinetic behavior of this enzyme is hyperbolic for NAD+ and (S)-malate [PMID 20133948, 20528775]. The two different homodimeric enzymes appear to have different kinetic mechanisms. For NAD-ME1 the substrates bind randomly but have a favored kinetic route. In the case of NAD-ME2, the enzyme catalyzes the reaction via a sequential ordered mechanism. However, none of the complexes appear to catalyze the reductive carboxylation of pyruvate under physiological conditions.
   enzyme: malic enzyme (NAD) [Panicum miliaceum], gene not recorded; activated by coenzyme A, acetyl-CoA; located in mitochondrion
   enzyme: NAD-dependent malate dehydrogenase (decarboxylating) [Arabidopsis thaliana], encoded by AT2G13560 + AT4G00570; located in mitochondrion; evidence: PMID 18223148, 15028209, 20133948, 20528775. Note: NAD-ME1 and NAD-ME2 are two NAD-dependent malic enzymes (NAD-ME) that do not act on oxaloacetate, indicating that they belong to EC 1.1.1.39. NAD-ME1 is a member of the alpha family of NAD-MEs in plants and NAD-ME2 is a member of the beta family. Each of these proteins appears to function as a homodimer, but they can also heterodimerize according to experiments done in vitro and in vivo [PMID 18223148, 20133948, 20528775]. The three different dimeric complexes that can be made from these two protiens have distinct expression patterns, regulatory interactions, and kinetic mechanisms [PMID 20133948, 20528775]. Several lines of evidence, including direct experimentation indicate that NAD-ME1 and NAD-ME2 are mitochondrial proteins [PMID 18223148, 14671022, 17137349] but there is at least one report of each of these enzymes being associated with the chloroplast. Expression of transcripts for these enzyme can be detected in all organs tested including leaves, stems, flowers, and roots. However, finer scale analyses indicated some differences in expression between the two monomers that may impact where the different complexes are found. For instance, only NAD-ME2 homodimers are expected to be present in anthers. Notably, NAD-ME1 and NAD-ME2 transcript and protein levels are higher during the night than during the day and metabolomic analysis of nad-me1.1 / nad-me2.1 double mutants indicate that these proteins might play an important role in nocturnal metabolism. The apparent kcat for this complex was measured as 39.0 s^-1. The kcat/Km values were 67.0 s^-1 mM^-1 (NAD+) and 14.2 s^-1 mM^-1 ((S)-malate). When (S)-malate is held at a fixed saturating level and the amount of NAD+ is varied, the activity of NAD-MEH in the direction of malate decarboxylation showed a hyperbolic response. But, when NAD+ is held at a fixed saturating level and the amount of (S)-malate is varied, a sigmoidal behaviour was observed [PMID 20528775, 20133948]. None of the complexes appear to catalyze the reductive carboxylation of pyruvate under physiological conditions.
   enzyme: malic enzyme (NAD) [Amaranthus cruentus], gene not recorded
   follows step 10
2. pyruvate + coenzyme A + NAD+ => acetyl-CoA + CO2 + NADH (EC 1.2.1.104; PYRUVDEH-RXN)
   no enzyme is linked to this step in the database
3. acetyl-CoA + H2O + oxaloacetate => citrate + coenzyme A + H+ (EC 2.3.3.3, 2.3.3.16, 2.3.3.1; CITSYN-RXN)
   enzyme: citrate synthase [Arabidopsis thaliana], encoded by AT2G44350; located in mitochondrion; evidence: PMID 2491664, 10427772, 15157177, 18210371. Note: The mitochondrial isoform of citrate synthase is an important enzyme in the TCA cycle. It can also play a role in producing citrate for extrusion from the roots where it can help to improve phosphate uptake [PMID 2491664, 10427772]. Following the original cloning of the cDNA for this gene, it was overexpressed in cultured Daucus carota (carrot) cells. Increased citrate synthase activity was observed in cells expressing the citrate synthase gene compared to wild-type cells and cells transformed with a vector control. In these experiments, the specific activity of the Arabidopsis enzyme could not be measured separately from the endogenous carrot mitochondrial citrate synthase. But, in a cell culture expressing a high level of the Arabidopsis cDNA, the citrate synthase activity was 0.24 μmol (mg protein)-1 min^-1 compared to 0.12 μmol (mg protein)-1 min^-1 in the wild type cells. Proteomic experiments in Arabidopsis have demonstrated that this enzyme localizes in the mitochondria as would be expected for a TCA cycle participant [PMID 10427772, 11743115, 14671022]. However there is some evidence that it is associated with the cell wall fraction and could possibly be secreted. This might have interesting implications for rhizosphere organic acid excretion and phosphate uptake.
   enzyme: citrate synthase [Arabidopsis thaliana], encoded by AT3G58750; located in peroxisome
   enzyme: citrate synthase [Arabidopsis thaliana], encoded by AT2G42790; located in peroxisome; evidence: PMID 15923350. Note: Based on its peroxisomal localization and the phenotype of mutant plants, this protein is believed to function in fatty acid oxidation and not in the TCA cycle or glyoxylate metabolism.
   enzyme: citrate synthase [Daucus carota], encoded by CS; evidence: PMID 11100775. Note: The mitochodrial form of citrate synthase may play an important role in allowing carrot roots to produce and then secrete the organic acid citrate into the soil to improve phosphate uptake [PMID 11100775], Over-expression of this enzyme in Arabidopsis thaliana (Ws ecotype) results in a significant increase in citrate synthase activity. The protein can be detected in its mature form indicating that it has been processed and transported into the mitochondria.
   follows step 11
4. citrate <=> cis-aconitate + H2O (EC 4.2.1.3; ACONITATEDEHYDR-RXN)
   enzyme: aconitase [Arabidopsis thaliana], encoded by ACO2 (AT4G26970); evidence: PMID 17013749. Note: ACO2 is an aconitase that can catalyze the conversion of citrate to D-threo-isocitrate through a cis-aconitate intermediate, based on the phenotype of reduced aconitase activity in an aco2 mutant. ACO2 may participate in the TCA cycle and other primary metabolic pathways and it is believed to accumulate in the mitochondria and the cytosol. aco2 mutants have an elevated level of transcripts for CSD2, which encodes a superoxide dismutase, and show enhanced tolerance to oxidative stress. Interestingly, one member of the aconitase family, ACO1, was shown to specifically bind to the 5' UTR of CSD2 in vitro.
   enzyme: aconitase [Arabidopsis thaliana], encoded by ACO3 (AT2G05710); evidence: PMID 17013749. Note: ACO3 is an aconitase that can catalyze the conversion of citrate to D-threo-isocitrate through a cis-aconitate intermediate, based on the phenotype of reduced aconitase activity in an aco3 mutant. ACO3 may participate in the TCA cycle and other primary metabolic pathways and it is believed to accumulate in the mitochondria and the cytosol. aco3 mutants have an elevated level of transcripts for CSD2, which encodes a superoxide dismutase, and show enhanced tolerance to oxidative stress. Interestingly, one member of the aconitase family, ACO1, was shown to specifically bind to the 5' UTR of CSD2 in vitro.
   enzyme: aconitase [Arabidopsis thaliana], encoded by ACO1 (AT4G35830); evidence: PMID 17013749. Note: ACO1 is an aconitase that can catalyze the conversion of citrate to D-threo-isocitrate through a cis-aconitate intermediate, based on the phenotype of reduced aconitase activity in an aco1 mutant. ACO1 may participate in the TCA cycle and other primary metabolic pathways and it is believed to accumulate in the mitochondria and the cytosol. Interestingly, ACO1 can specifically bind to the 5' UTR of CSD2, which encodes a superoxide dismutase, in vitro and can affect the levels of CSD2 transcript accumulation in vivo. Either through this mechanism or other undiscovered mechanisms, ACO1 appears to play a role in the response to oxidative stress in Arabidopsis thaliana.
5. cis-aconitate + H2O <=> D-threo-isocitrate (EC 4.2.1.3; ACONITATEHYDR-RXN)
   enzyme: aconitase [Arabidopsis thaliana], encoded by ACO2 (AT4G26970); evidence: PMID 17013749. Note: ACO2 is an aconitase that can catalyze the conversion of citrate to D-threo-isocitrate through a cis-aconitate intermediate, based on the phenotype of reduced aconitase activity in an aco2 mutant. ACO2 may participate in the TCA cycle and other primary metabolic pathways and it is believed to accumulate in the mitochondria and the cytosol. aco2 mutants have an elevated level of transcripts for CSD2, which encodes a superoxide dismutase, and show enhanced tolerance to oxidative stress. Interestingly, one member of the aconitase family, ACO1, was shown to specifically bind to the 5' UTR of CSD2 in vitro.
   enzyme: aconitase [Arabidopsis thaliana], encoded by ACO3 (AT2G05710); evidence: PMID 17013749. Note: ACO3 is an aconitase that can catalyze the conversion of citrate to D-threo-isocitrate through a cis-aconitate intermediate, based on the phenotype of reduced aconitase activity in an aco3 mutant. ACO3 may participate in the TCA cycle and other primary metabolic pathways and it is believed to accumulate in the mitochondria and the cytosol. aco3 mutants have an elevated level of transcripts for CSD2, which encodes a superoxide dismutase, and show enhanced tolerance to oxidative stress. Interestingly, one member of the aconitase family, ACO1, was shown to specifically bind to the 5' UTR of CSD2 in vitro.
   enzyme: aconitase [Arabidopsis thaliana], encoded by ACO1 (AT4G35830); evidence: PMID 17013749. Note: ACO1 is an aconitase that can catalyze the conversion of citrate to D-threo-isocitrate through a cis-aconitate intermediate, based on the phenotype of reduced aconitase activity in an aco1 mutant. ACO1 may participate in the TCA cycle and other primary metabolic pathways and it is believed to accumulate in the mitochondria and the cytosol. Interestingly, ACO1 can specifically bind to the 5' UTR of CSD2, which encodes a superoxide dismutase, in vitro and can affect the levels of CSD2 transcript accumulation in vivo. Either through this mechanism or other undiscovered mechanisms, ACO1 appears to play a role in the response to oxidative stress in Arabidopsis thaliana.
6. NAD+ + D-threo-isocitrate => 2-oxoglutarate + NADH + CO2 (EC 1.1.1.286, 1.1.1.41; ISOCITRATE-DEHYDROGENASE-NAD+-RXN)
   enzyme: NAD+-dependent isocitrate dehydrogenase regulatory subunit [Arabidopsis thaliana], encoded by IDH-I (AT4G35260); located in mitochondrion; evidence: PMID 17468208. Note: The IDH-I gene is predicted to encode a regulatory subunit of the mitochondrially-localized NAD+-dependent isocitrate lyase [PMID 17468208, 14671022]. idhi mutants have reduced levels of NAD+-dependent isocitrate lyase activity.
   enzyme: NAD+-dependent isocitrate dehydrogenase catalytic subunit [Arabidopsis thaliana], encoded by IDH-V (AT5G03290); located in mitochondrion; evidence: PMID 17468208, 16527867. Note: The IDH-V gene is predicted to encode a catalytic subunit of the mitochondrially-localized NAD+-dependent isocitrate dehydrogenase [PMID 17468208, 14671022]. idhv mutants have reduced levels of NAD+-dependent isocitrate dehydrogenase activity. In addition, IDH-V can functionally complement a yeast idh1 idh 2 NAD+-dependent isocitrate dehydrogenase mutant when co-expressed with an IDH regulatory subunit (IDH-I, IDH-II, or IDH-III).
   enzyme: NAD+-dependent isocitrate dehydrogenase regulatory subunit [Arabidopsis thaliana], encoded by IDH-II (AT2G17130); located in mitochondrion; evidence: PMID 16527867. Note: The IDH-II gene is predicted to encode a regulatory subunit of the mitochondrially-localized NAD+-dependent isocitrate dehydrogenase [PMID 17468208, 14671022]. idhii mutants have reduced levels of NAD+-dependent isocitrate dehydrogenase activity [PMID 17468208]. In addition, IDH-II can functionally complement a yeast idh1 idh 2 NAD+-dependent isocitrate dehydrogenase mutant when co-expressed with an IDH catalytic subunit (IDH-V or IDH-VI).
   enzyme: NAD+-dependent isocitrate dehydrogenase regulatory subunit [Arabidopsis thaliana], encoded by IDH-III (AT4G35650); located in mitochondrion; evidence: PMID 16527867. Note: The IDH-III gene encodes a regulatory subunit of the mitochondrially-localized NAD+-dependent isocitrate lyase based on its ability to functionally complement a mutation in the IDH1 gene from S.cerevisiae [PMID 16527867, 14671022]. Although IDH-III, IDH-I, and IDH-II are all believed to act as regulatory subunits of the NAD+-dependent isocitrate lyase, IDH-III appears to have the most restricted expression pattern and is found primarily in the pollen.
   enzyme: NAD+-dependent isocitrate dehydrogenase [Arabidopsis thaliana], encoded by IDH-V (AT5G03290) + IDH-II (AT2G17130); located in mitochondrion; evidence: PMID 16527867. Note: The mitochondrially-localized NAD+-dependent isocitrate dehydrogenase is a heteromeric complex in all species studied to date including yeast (S.cerevisiae), cows, pigs, tobacco Nicotiana tabacum, and Arabidopsis, though the subunit composition and stoichiometry of the complexes seem to differ between species [PMID 2198251, 16527867, 7287723, 4319243, 9881153]. The Arabidopsis complex appears to be similar to the yeast complex composed of IDH1 and IDH2 where one catalytic and one regulatory are required for activity [PMID 2198251, 16527867, 9881153]. Arabidopsis has three regulatory subunits (IDH-I, IDH-II, and IDH-III) plus two catalytic subunits (IDH-V and IDH-VI). Any of the six potential dimeric combinations of a regulatory and catalytic subunit can functionally complement the yeast idh1 idh2 double mutant, whereas none of the subunits alone have been shown to complement the double mutant. The representative IDH-II / IDH-V complex shown here contains two of the best-characterized subunits. The exact stoichiometry of the subunits in the complex is unknown and it remains possible that multimeric complexes containing one or more different catalytic and regulatory subunits together may also form in planta as suggested for tobacco [PMID 16527867, 9881153]. This enzyme complex is believed to function in the TCA cycle and may participate in nitrogen assimilation pathways as well [PMID 16527867, 17468208].
   enzyme: NAD+-dependent isocitrate dehydrogenase catalytic subunit [Arabidopsis thaliana], encoded by IDH-VI (AT3G09810); located in mitochondrion; evidence: PMID 16527867. Note: The IDH-VI gene is predicted to encode a catalytic subunit of the mitochondrially-localized NAD+-dependent isocitrate lyase [PMID 17468208, 14671022, 16527867]. Its ability to functionally complement an idh1 idh2 double mutant from S.cerevisiae when co-expressed with any of the regulatory subunits (IDH-I, IDH-II, or IDH-III) supports this enzymatic function for IDH-VI.
7. 2-oxoglutarate + coenzyme A + NAD+ => succinyl-CoA + CO2 + NADH (EC 1.2.1.105; 2OXOGLUTARATEDEH-RXN)
   no enzyme is linked to this step in the database
8. succinyl-CoA + ADP + phosphate <=> succinate + coenzyme A + ATP (EC 6.2.1.5; SUCCCOASYN-RXN)
   enzyme: succinyl-CoA synthetase [Glycine max], gene not recorded; evidence: PMID 564714. Note: An enzyme with succinyl-CoA synthetase activity was isolated from soybean (Glycine max) calli. The kinetic characteristics of the enzyme were assessed both on the free enzyme and a Sepharose-bound enzyme preparation. It was demonstrated that the bound enzyme could be stored at 4°C for three months, with only 25% decrease in activity. It was determined that binding of the enzyme to a solid support leads to a significant change in its behaviour.
9. a ubiquinone + succinate [in] => a ubiquinol + fumarate [in] (EC 1.3.5.1; SUCCINATE-DEHYDROGENASE-UBIQUINONE-RXN)
   enzyme: succinate dehydrogenase (ubiquinone) [Arabidopsis thaliana], encoded by SDH2-3 (AT5G65165), SDH2-1 (AT3G27380), SDH4 (AT2G46505.1)
   enzyme: succinate:ubiquinone oxidoreductase [Arabidopsis thaliana], encoded by AT5G66760 + AT5G40650 + SDH3-2 (AT4G32210) + SDH4 (AT2G46505.1) + AT2G46390; located in mitochondrial inner membrane; evidence: PMID 15604729, 12374303. Note: In mitochondria, succinate is oxidized by the membrane-bound enzyme succinate dehydrogenase (complex II). This enzyme complex is composed of flavin adenine dinucleotide and iron-sulfur proteins. This complex which is not involved in the translocation of protons from the mitochondrial matrix to the intermembrane space, ultimately reduces ubiquinone into ubiquinol. The complex contains two major subcomplexes, the larger, water-soluble, complex contains two subunits: Fp and Ip. The Fp (flavor-iron-sulfur protein) subunit covalently binds FAD and has two iron-sulfur proteins of 2Fe-2S configuration called S1 and S2. The Ip subunit contains an iron-sulfur protein of 4Fe-4S configuration called S3. The other subcomplex is hydrophobic and consists of two small polypeptides. Electrons are transferred from FADH2 through S1, S2, S3 to ubiquinone. Complex II is tightly regulated and exists as an inactive form stabilized by binding of oxaloacetate. Incubation with either ATP or ubiquinol activates the enzyme. The inhibitor-binding site as well as the catalytic active site (succinate dehydrogenation) is contained in the larger subcomplex.
   enzyme: succinate dehydrogenase [Arabidopsis thaliana], encoded by SDH3-2 (AT4G32210), SDH1-2 (AT2G18450)
   enzyme: succinate dehydrogenase [Vigna radiata], gene not recorded; inhibited by malonate (competitive), chlorosuccinate (competitive), glyoxylate (competitive), hydrogen carbonate (competitive), glycolate (competitive), oxaloacetate (competitive), acetoacetate (competitive), methylsuccinate (competitive), maleate (competitive), formate (competitive); evidence: PMID 16662722. Note: An enzyme with succinate dehydrogenase activity was isolated and purified from the mitochondria of 3- to 4-day-old dark-grown Mung bean hypocotyls. The enzyme is part of a complex, the composition of which was not precisely determined.
   enzyme: succinate dehydrogenase [Arabidopsis thaliana], encoded by SDH3-1 (AT5G09600); evidence: PMID 15604729. Note: This is predicted to encode subunit 3-1 of the mitochondrial complex II that plays a role in the respiratory chain. This subunit may contribute to the succinate dehydrogenase activity of the complex when it is part of it
10. fumarate + H2O <=> (S)-malate (EC 4.2.1.2; FUMHYDR-RXN)
   enzyme: fumarase [Arabidopsis thaliana], encoded by FUM2 (AT5G50950); evidence: PMID 20202172. Note: FUM2 is one of two fumarase enzymes present in Arabidopsis thaliana col. While FUM1 localizes to the mitochondria, FUM2 appears to be a cytosolic form of the enzyme. FUM2 appears to be required for the formation of fumarate from malate in Arabidopsis leaves. A role for FUM2 in nitrogen assimilation in the light is suggested by the shift from N-containing amino acids to N-free organic acids in fum2 mutants. However, FUM2 does not appear to be required for lipid metabolism and growth in seedlings. The phenotype of reduced fumarate and increased (S)-malate in fum2 mutants suggests that FUM2 primarily catalyzes malate dehydration during the day, however, further enzymatic characterization will be required to establish whether FUM2 also catalyzes the reverse reaction, and, if so, under what conditions.
11. (S)-malate + NAD+ <=> oxaloacetate + NADH + H+ (EC 1.1.1.37; MALATE-DEH-RXN)
   enzyme: malate dehydrogenase [Arabidopsis thaliana], encoded by pNAD-MDH (AT3G47520); located in chloroplast; evidence: PMID 9774405. Note: The protein encoded by the Arabidopsis thaliana MDH gene was expressed in E. coli. Crude extracts were shown to have malate dehydrogenase activity. The protein was shown to be found in chloroplasts.
   enzyme: malate dehydrogenase (NAD) [Arabidopsis thaliana], encoded by pNAD-MDH (AT3G47520); located in chloroplast; evidence: PMID 9774405. Note: The protein encoded by the Arabidopsis thaliana MDH gene was expressed in E. coli. Crude extracts were shown to have malate dehydrogenase activity. The protein was shown to be found in chloroplasts.
   enzyme: malate dehydrogenase [Arabidopsis thaliana], encoded by mMDH1 (AT1G53240); located in mitochondrion; evidence: PMID 20876337. Note: mMDH1 is one of two mitochondrial malate dehydrogenases in Arabidopsis thaliana, based on a mutant analysis that shows a 30% reduction in total leaf malate dehydrogenase activity in mmdh1-2 mutants. In addition, an mmdh1-2 mmdh2-1 double mutant has 40% lower levels of leaf malate dehydrogenase activity suggesting that both mMDH1 and mMDH2 are active malate dehydrogenases in Arabidopsis. The larger contribution of mMDH1 to the malate dehydrogenase activity is consistent with it being the major isoform found in mitochondria according to proteomic analyses [PMID 18385124, 11743115]. The activity of this enzyme was additionally demonstrated when reintroduction of 35S:mMDH1 into the double mutant restored whole leaf malate dehydrogenase activity. The exclusive mitochondrial localization of these two MDH family members is further supported by the observation thatmmdh1-2 mmdh2-1 double mutants have no detectable mitochondrial malate dehydrogenase activity. They have several other abnormalities, such as slow growth, reduced mitochondrial oxidation, and reduced net carbon dioxide assimilation. Some aspects of the mmdh1-2 mmdh2-1 double mutant's phenotype indicate that the mMDHs in Arabidopsis may act primarily on OAA to promote malate formation in vivo.
   enzyme: malate dehydrogenase (NAD) [Medicago sativa], encoded by cMDH
   enzyme: malate dehydrogenase [Triticum aestivum], encoded by cyMDH
   enzyme: malate dehydrogenase [Arabidopsis thaliana], encoded by PMDH1 (AT2G22780); located in peroxisome; evidence: PMID 17376163. Note: The cDNA encoding a peroxisomal malate dehydrogenase (PMDH1) was identified and characterized in Arabidopsis thaliana. It could be demonstrated that the enzyme is involved in fatty acid β-oxidation through providing NAD to the enzymatic conversion of fatty acyl CoA to acetyl CoA. The enzyme does not participate directly in the glyoxylate cycle as previously discussed.
   enzyme: malate dehydrogenase [Arabidopsis thaliana], encoded by mMDH2 (AT3G15020); located in mitochondrion; evidence: PMID 20876337. Note: mMDH2 is one of two mitochondrial malate dehydrogenases in Arabidopsis thaliana. Although an mdh2-1 mutant does not have an obviously aberrant phenotype, an mmdh1-2 mmdh2-1 double mutant has lower levels of leaf malate dehydrogenase activity (40% reduction) compared to an mmdh1-2 mutant (30% reduction), suggesting that both mMDH1 and mMDH2 are active malate dehydrogenases in Arabidopsis. The larger contribution of mMDH1 to the malate dehydrogenase activity is consistent with it being the major isoform found in mitochondria according to proteomic analyses [PMID 18385124, 11743115]. The exclusive mitochondrial localization of these two MDH family members is further supported by the observation thatmmdh1-2 mmdh2-1 double mutants have no detectable mitochondrial malate dehydrogenase activity. They have several other abnormalities, such as slow growth, reduced mitochondrial oxidation, and reduced net carbon dioxide assimilation. Some aspects of the mmdh1-2 mmdh2-1 double mutant's phenotype indicate that the mMDHs in Arabidopsis may act primarily on OAA to promote malate formation in vivo.
   enzyme: malate dehydrogenase (NAD) [Spinacia oleracea], gene not recorded
   enzyme: malate dehydrogenase (NAD) [Amaranthus cruentus], gene not recorded
   enzyme: malate dehydrogenase [Arabidopsis thaliana], encoded by PMDH2 (AT5G09660); located in peroxisome; evidence: PMID 17376163. Note: The cDNA encoding a peroxisomal malate dehydrogenase (PMDH2) was identified and characterized in Arabidopsis thaliana. It could be demonstrated that the enzyme is involved in fatty acid β-oxidation through providing NAD to the enzymatic conversion of fatty acyl CoA to acetyl CoA. The enzyme does not participate directly in the glyoxylate cycle as previously discussed.

Genes (31): AT2G13560, AT4G00570, AT2G44350, AT3G58750, AT2G42790, CS, ACO2, ACO3, ACO1, IDH-I, IDH-V, IDH-II, IDH-III, IDH-VI, SDH2-3, AT5G66760, AT5G40650, SDH3-2, SDH4, AT2G46390, SDH2-1, SDH3-1, SDH1-2, FUM2, pNAD-MDH, mMDH1, cMDH, cyMDH, PMDH1, mMDH2, PMDH2
